UBXN4 (UBX domain protein 4)
Signalling relations curated in SPIKE. Organism: Homo sapiens.

- Upstream: ATR regulates (effect not stated) UBXN4 by phosphorylation. Stokes et al (Comb Lab) [Stokes 2007, PMID 18077418]
- Upstream: ATM regulates (effect not stated) UBXN4 by phosphorylation [Matsuoka 2007, PMID 17525332]
- Interacts with: TOM1L1 (IP) [PMID 16169070]